Letmd1 mouse PMID:37353518
GO-CAM causal activity model. Organism: Mus musculus.
Gene products: Letmd1

Activities in causal order:
1. activity of Letmd1 [mutant phenotype: PMID 37353518]
   is causally upstream of or within step 2 (cold-induced thermogenesis) [mutant phenotype: PMID 37353518]

2. cold-induced thermogenesis
   occurs in: brown fat [PMID 37353518]; mitochondrial matrix [PMID 37353518]

3. activity of Letmd1 [mutant phenotype: PMID 37353518]
   is causally upstream of or within step 4 (mitochondrion organization) [mutant phenotype: PMID 37353518]

4. mitochondrion organization
   occurs in: brown fat [PMID 37353518]

5. activity of Letmd1 [mutant phenotype: PMID 37353518]
   is causally upstream of or within step 6 (oxidative phosphorylation) [mutant phenotype: PMID 37353518]

6. oxidative phosphorylation
   occurs in: brown fat [PMID 37353518]

7. activity of Letmd1 [mutant phenotype: PMID 37353518]
   is causally upstream of or within step 8 (mitochondrial respirasome assembly) [mutant phenotype: PMID 37353518]

8. mitochondrial respirasome assembly
   occurs in: brown fat [PMID 37353518]